Trpm4: innate immunity interactions
Curated in InnateDB. Organism: Mus musculus.

Egr2 interacts with Trpm4 (physical association; Trpm4 dna). chromatin immunoprecipitation assay, CD4-positive helper T cell, lymphoid tissue, PMID 23548837